2-(9Z-octadecenoyl)-sn-glycero-3-phosphate (cpd40893) in ModelSEED biochemistry

formula C21H39O7P, charge -2; SMILES CCCCCCCC/C=C\CCCCCCCC(=O)O[C@H](CO)COP(=O)([O-])[O-]; InChIKey ZOOLJLSXNRZLDH-GDCKJWNLSA-L

Synonyms: (2R)-3-hydroxy-2-[(9Z)-octadec-9-enoyloxy]propyl phosphate; 2-(9Z)-octadecenoyl-sn-glycero-3-phosphate(2-); LPA 0:0/18:1(omega-9)(2-)

ChEBI 77593

Formed in:
- H2O + 1-hexadecanoyl-2-(9Z-octadecenoyl)-sn-glycero-3-phosphate => H+ + Palmitate + 2-(9Z-octadecenoyl)-sn-glycero-3-phosphate (rxn51284)
- H2O + a 1-acyl-2-(9Z-octadecenoyl)-sn-glycero-3-phosphate <=> Carboxylic acid + 2-(9Z-octadecenoyl)-sn-glycero-3-phosphate (rxn51334)
- H2O + 1,2-(9Z-octadecenoyl)-sn-glycero-3-phosphate => H+ + Oleate + 2-(9Z-octadecenoyl)-sn-glycero-3-phosphate (rxn52029)
- ATP + 2-mono-C18:1 <=> ADP + H+ + 2-(9Z-octadecenoyl)-sn-glycero-3-phosphate (rxn55441)
Consumed in:
- H2O + 2-(9Z-octadecenoyl)-sn-glycero-3-phosphate => Phosphate + 2-mono-C18:1 (rxn55194)